Pathway figure: Small biomarkers with massive impacts: PI3K/AKT/mTOR signalling and microRNA crosstalk regulate nasopharyngeal carcinoma
Paper: Small biomarkers with massive impacts: PI3K/AKT/mTOR signalling and microRNA crosstalk regulate nasopharyngeal carcinoma. Hai-Long LI, et al. Biomark Res. 2022;10:52. PMC9327212, F2
Possible Homo sapiens genes, matched automatically to the figure's text: AKT1, AKT2, AKT3, MTOR, PIK3CA, PIK3CB, PIK3CD, PIK3CG, PIK3R3, PIK3R4, PIK3R5, PIK3R6, PIK3R1, PIK3R2, ITK, SLC22A3

Caption: The underlying mechanisms of the PI3K/AKT/mTOR signalling pathway in NPC
